Increase, GABA
Key event 1361, AOP-Wiki

Level of organisation: Molecular
Upstream events: Activate, presynaptic neuron 2
Downstream events: Activate, GABA-A receptor

Part of:
- Molecular events lead to epilepsy (AOP 215, as key event)